Organism: Pseudomonas aeruginosa PAO1
Location: Cytoplasm
General function: Involved in glutamate-ammonia ligase activity
Specific function: ATP + L-glutamate + NH(3) = ADP + phosphate + L-glutamine

Pathways:
Alanine, aspartate and glutamate metabolism (pae00250); Arginine and proline metabolism (pae00330); D-Glutamine and D-glutamate metabolism (pae00471); Glyoxylate and dicarboxylate metabolism (pae00630); Metabolic pathways (pae01100); Microbial metabolism in diverse environments (pae01120); Nitrogen metabolism (pae00910)

Reactions:
Ammonia + L-Glutamic acid + Adenosine triphosphate + Oxoglutaric acid + L-Glutamate <=> Phosphate + L-Glutamine + Adenosine diphosphate + ADP
L-Glutamic acid + Adenosine triphosphate + Ammonium + L-Glutamate => L-Glutamine + Hydrogen ion + Adenosine diphosphate + Phosphate + ADP

Metabolites:
Adenosine triphosphate; ADP; Ammonia; Ammonium; Hydrogen ion; Inorganic phosphate; L-Glutamate; L-Glutamine; Oxoglutaric acid; Phosphate

Gene Ontology:
Component: cell part; cytoplasm; intracellular part
Function: acid-ammonia (or amide) ligase activity; ammonia ligase activity; catalytic activity; glutamate-ammonia ligase activity; ligase activity; ligase activity, forming carbon-nitrogen bonds
Process: cellular amino acid and derivative metabolic process; cellular amino acid metabolic process; cellular metabolic process; glutamine biosynthetic process; glutamine family amino acid metabolic process; glutamine metabolic process; metabolic process; nitrogen compound metabolic process; nitrogen cycle metabolic process; nitrogen fixation

Protein: Glutamine synthetase (glnA, PA5119); also called Glutamate--ammonia ligase